Pathway figure: Role of ROS in VEGF-mediated angiogenesis
Paper: The Importance of NADPH Oxidases and Redox Signaling in Angiogenesis. Rodrigo Prieto-Bermejo, et al. Antioxidants (Basel). 2017 Jun;6(2):32. PMC5488012, F1
Text mining of the figure suggests these Homo sapiens genes: HIF1A, CDH5, SRC, NOX4, NOX1, STAT3

Caption: Role of ROS in VEGF-mediated angiogenesis. Stabilization of HIF1α by hypoxia or by an increase of ROS leads to the expression of several proangiogenic factors such as VEGF and angiopoietin. VEGF stimulates multiple signaling pathways in ECs, with a simultaneous ROS production by NADPH oxidases. ROS would help to maintain the VEGF signaling pathway activated through the inhibition of PTPs. Some Ca2+ channels can be regulated by ROS. Finally, ROS can modulate the activity of transcription factors involved in the regulation of angiogenesis. More details in the text. (Figure created from the image bank of Servir Medical Art, licensed under Creative Commons).
